Data on one enzyme class from the literature (BRENDA) (part 2 of 2)

Specific activity:
- 0.002 µmol/min/mg (purified apoenzyme, with FAD and NADPH as reducing cofactors); Escherichia coli [Wolff 2003]
- 0.011 µmol/min/mg (purified apoenzyme, with photoreduced deazaflavin as reducing cofactor); Escherichia coli [Wolff 2003]
- 0.03 µmol/min/mg (reconstituted purified enzyme, with photoreduced deazaflavin as reducing cofactor); Escherichia coli [Wolff 2003]
- 0.044 µmol/min/mg (reconstituted purified enzyme, with FAD and NADPH as reducing cofactors); Escherichia coli [Wolff 2003]
- 0.7 µmol/min/mg; Escherichia coli [Graewert 2004]
- 6.6 µmol/min/mg (recombinant enzyme); Aquifex aeolicus [Altincicek 2002]

Function:
- Oryza sativa IspH1 three-dimensional modeling based on the structure of Aquifex aeolicus IspH, PDB ID 3DNF; Oryza sativa Japonica Group [Lee 2022]
- homology modeling using Escherichia coli isoprenoid synthesis H, PDB ID 3F7T, as a template. Residues Cys122, Cys213, and Cys350 are involved in iron-sulfur cluster formation and His152, His241, Glu242, Glu243, Thr244, Thr312, Ser379, and Asp381 are related to substrate binding or catalysis; Arabidopsis thaliana [Hsieh 2014]
- the enzyme contains an extra N-terminal conserved domain (NCD) that is essential for its function. Tyr72 in the NCD and several plant-specific residues around the central active site are critical for Arabidopsis HDR function, homology modeling and substrate docking of the IspH domain of the Arabidopsis enzyme HDR, sequence comparisons, overview; Arabidopsis thaliana [Hsieh 2015a]
- three-dimensional structure modeling; Huperzia serrata [Lv 2015]
- three-dimensional structure modeling using a crystal structure of HDR from Escherichia coli (PDB ID 3F7T) as a template, overview; Botryococcus braunii [Uchida 2018]
- evolution (compared with the bacterial IspH, cyanobacterial and plant HDRs all contain an extra N-terminal conserved domain (NCD) that is essential for their function. Tyr72 in the NCD and several plant-specific residues around the central active site are critical for Arabidopsis HDR function); Arabidopsis thaliana [Hsieh 2015a]
- evolution (phylogenetic analysis, evolutionary relationship of the rice IspH family with predicted amino acid sequences of 79 IspHs); Oryza sativa Japonica Group [Lee 2022]
- evolution (the structure and reaction mechanism of HDR evolution have become specific for oxygen-evolving photosynthesis organisms and that enzyme HDR probably evolved independently in cyanobacteria versus other prokaryotes); Arabidopsis thaliana [Hsieh 2014]
- malfunction (HDR1 is able to complement an Escherichia coli hdr deletion mutant (DYTL1)); Burkholderia glumae [Kwon 2013]
- malfunction (HDR2 is able to complement an Escherichia coli hdr deletion mutant (DYTL1)); Burkholderia glumae [Kwon 2013]
- malfunction (a T-DNA inserted knockout mutant, osisph1, shows an albino phenotype, indicating that OsIspH1 is the only functional gene. The albinism phenotype of osisph1 might also be mediated by the defective chloroplast biogenesis. When overexpressed in rice plants, the H145P/K407R double-mutated gene, OsIspH1MUT, reduces chlorophyll and carotenoid biosynthesis in the leaves and seeds); Oryza sativa Japonica Group [Lee 2022]
- malfunction (construction of genomic HDR transgene-induced gene-silencing lines showing an albino, variegated, or pale green phenotype, confirming that HDR is essential for plants); Arabidopsis thaliana [Hsieh 2014]
- metabolism (differential regulation of an OsIspH1, the functional 4-hydroxy-3-methylbut-2-enyl diphosphate reductase, for photosynthetic pigment biosynthesis in rice leaves and seeds. Crucial role of OsIspH1 in plastidic terpenoid biosynthesis with organ-specific differential regulation of OsIspH1 in rice plants); Oryza sativa Japonica Group [Lee 2022]
- metabolism (enzyme overexpression leads to the increase of artemisinin production); Artemisia annua [Ma 2017]
- metabolism (function of HsHDR1 and HsHDR2 in terpenoid and sterol biosynthesis in Huperziaceae plants); Huperzia serrata [Lv 2015]
- metabolism (in the B race of the algal species Botryococcus braunii, precursors of triterpene hydrocarbons are provided from the 2-C-methyl-d-erythritol 4-phosphate (MEP) pathway. The terminal enzyme of this pathway, 4-hydroxy-3-methylbut-2-enyl diphosphate reductase (HDR), is regarded as one of the key enzymes that affect yields of products in terpene biosynthesis); Botryococcus braunii [Uchida 2018]
- metabolism (the enzyme catalyzes the last step of the methylerythritol phosphate pathway to synthesize isopentenyl diphosphate and dimethylallyl diphosphate); Arabidopsis thaliana [Hsieh 2015a]
- metabolism (the terminal enzyme of the methylerythritol phosphate pathway regulates chlorophyll and carotenoid biosynthesis); Phaeodactylum tricornutum [Shin 2015]
- physiological function (IspH is a 4Fe-4S protein that carries out an essential reduction step in isoprenoid biosynthesis); Aquifex aeolicus [Wang 2011]
- physiological function (SrHDR rescues Escherichia coli HDR mutant strain MG1655); Stevia rebaudiana [Kumar 2013]
- physiological function (enzyme HDR is essential for plants); Arabidopsis thaliana [Hsieh 2014]
- physiological function (enzyme SmHDR1 is HDR is involved in the plastid nonmevalonate pathway of isoprenoid biosynthesis, it is an important enzyme involved in the biosynthesis of diterpenoid tanshinones in Salvia miltiorrhiza Bge. f. alba, HDR is key enzyme in the biosynthesis of precursors of isoprenoids); Salvia miltiorrhiza f. alba [Hao 2013]
- physiological function (the enzyme is essential for survival); Aquifex aeolicus [Wang 2010b]
- physiological function (the methylerythritol 4-phosphate (MEP) pathway is responsible for providing common precursors for the biosynthesis of diverse plastidial terpenoids, including chlorophylls, carotenoids, and phytohormones, in plants. In Oryza sativa, the last-step genes encoding 4-hydroxy-3-methylbut-2-enyl diphosphate reductase (HDR/isoprenoid synthesis H (IspH)) have been annotated in two genes (OsIspH1 and OsIspH2) in the rice genome. Crucial role of OsIspH1 in plastidic terpenoid biosynthesis with organ-specific differential regulation of OsIspH1 in rice plants); Oryza sativa Japonica Group [Lee 2022]

Expression:
- GATA box is involved in light mediated gene regulation of SrHDR in stevia; Stevia rebaudiana [Kumar 2013]
- up-regulated (Salinity up-shift (9-18% NaCl) and/or nitrate depletion resulted in an increase of DsHDR steady-state mRNA, 36 h upon the stress onset); Dunaliella salina [Ramos 2009]
- up-regulated (enzyme expression is induced by methyl jasmonate reaching the highest level after 1 h); Tripterygium wilfordii [Cheng 2017]
- up-regulated (expression of gene SmHDR1 is induced by 0.1 mM methyl-jasmonate and salicylic acid, but not by 0.1 mM abscisic acid, in hairy roots); Salvia miltiorrhiza f. alba [Hao 2013]
- up-regulated (hydrocarbon content is positively correlated with BbHDR expression. Upregulation of BbHDR expression remains within a smaller amplitude); Botryococcus braunii [Uchida 2018]
- up-regulated (up-regulated preceding and during the increase in monoterpenol precursor volatile organic compounds (PVOCs)); Vitis vinifera [Martin 2012]

Localisation:
- no transmembrane regions in the SmHDR1 polypeptide; Salvia miltiorrhiza f. alba [Hao 2013]
- apicoplast (N-terminal bipartite sequence is required for targeting proteins to the apicoplast lumen); Babesia bovis [Caballero 2012]
- chloroplast; Huperzia serrata, Arabidopsis thaliana, Artemisia annua [Lv 2015, Hsieh 2014, Ma 2017]
- chloroplast (OsIspH1 localizes into plastids); Oryza sativa Japonica Group [Lee 2022]
- chloroplast (the enzyme has a chloroplast transit peptide, the cleavage site of the putative N-terminal cTP of SmHDR1 is predicted to be located between Arg33 and Cys34, comprising 33 amino acid residues); Salvia miltiorrhiza f. alba [Hao 2013]
- plastid; Artemisia annua, Arabidopsis thaliana [Ma 2017, Hsieh 2015b]

Source tissue:
- enzyme is detected in all tissues analyzed; Arabidopsis thaliana [Guevara-Garcia 2005]
- gene expression analysis during a culture period, overview; Botryococcus braunii [Uchida 2018]
- spatial transcript levels indicated that isozyme OsIspH1 is highly expressed in all tissues at different developmental stages, whereas isozyme OsIspH2 is barely expressed due to an early stop in exon 1 caused by splicing error, expression patterns; Oryza sativa Japonica Group [Lee 2022]
- berry; Vitis vinifera [Martin 2012]
- flower; Artemisia annua [Ma 2017]
- hairy root; Salvia miltiorrhiza f. alba [Hao 2013]
- leaf; Stevia rebaudiana, Huperzia serrata, Arabidopsis thaliana, Phlegmariurus carinatus, Oryza sativa Japonica Group [Kumar 2013, Lv 2015, Hsieh 2014, Zhang 2016, Lee 2022]
- leaf (highest enzyme protein levels are detected in young leaves); Arabidopsis thaliana [Guevara-Garcia 2005]
- leaf (highest expression); Artemisia annua [Ma 2017]
- leaf (highest expression level); Salvia miltiorrhiza f. alba [Hao 2013]
- root; Salvia miltiorrhiza f. alba, Artemisia annua, Phlegmariurus carinatus [Hao 2013, Ma 2017, Zhang 2016]
- root (enzyme is barely detectable); Arabidopsis thaliana [Guevara-Garcia 2005]
- root (high expression level); Huperzia serrata [Lv 2015]
- seed; Oryza sativa Japonica Group [Lee 2022]
- seedling; Oryza sativa Japonica Group [Lee 2022]
- stem; Huperzia serrata, Salvia miltiorrhiza f. alba, Artemisia annua, Phlegmariurus carinatus [Lv 2015, Hao 2013, Ma 2017, Zhang 2016]

Variants:
- a T-DNA inserted knockout mutant, osisph1, shows an albino phenotype, indicating that OsIspH1 is the only functional gene, genotyping and mutant phenotypes in the different tissues, overview; Oryza sativa Japonica Group [Lee 2022]
- albino mutant clb6-1 contains a null mutant allele of the enzyme; Arabidopsis thaliana [Guevara-Garcia 2005]
- construction of genomic HDR transgene-induced gene-silencing lines showing an albino, variegated, or pale green phenotype, overview. The cotyledons of T4 seedlings are pale green, light yellow, or albino, indicating that the bleaching phenotype of these lines occurs earlier and is more severe than in previous generations; Arabidopsis thaliana [Hsieh 2014]
- recombinant overexpression of the enzyme leads to increased tanshinone content in SmHDR1 transgenic hairy roots, overview. The total levels of all three tanshinones are 0.70 to 1.04fold higher in the H lines than in the wild-type; Salvia miltiorrhiza f. alba [Hao 2013]
- using different expression cassettes it is shown that the N-terminal bipartite sequence is required for targeting proteins to the apicoplast lumen; Babesia bovis [Caballero 2012]
- C12S (decrease in iron content, dramatic decrease in activity); Escherichia coli [Graewert 2004]
- C197S (decrease in iron content, dramatic decrease in activity); Escherichia coli [Graewert 2004]
- C92S (decrease in iron content, dramatic decrease in activity); Escherichia coli [Graewert 2004]
- E126A (site-directed mutagenesis, the mutant is almost inactive, formation of an organometallic species with HMBPP, a pi/sigma metallacycle or nu2-alkenyl complex, overview); Aquifex aeolicus [Wang 2010b]
- E126Q (inactive mutant used to trap a paramagnetic reaction intermediate representing the 3-CH2OH-rotated weak pi-complex, intermediate II); Escherichia coli [Wang 2012]
- H124A (site-directed mutagenesis, the mutant shows an increased Km and a 5fold decreased Vmax compared to the wild-type enzyme); Aquifex aeolicus [Wang 2010b]
- H145P (site-directed mutagenesis, the mutant retains activity, complementation of two hdr mutants, including Escherichia coli DLYT1 strains and osisph1 rice plants); Oryza sativa Japonica Group [Lee 2022]
- H145P/K407R (site-directed mutagenesis, inactive mutant, no complementation of two hdr mutants, including Escherichia coli DLYT1 strains and osisph1 rice plants); Oryza sativa Japonica Group [Lee 2022]
- H42A (site-directed mutagenesis, the mutant shows a decreased Vmax but unaltered Km compared to the wild-type enzyme); Aquifex aeolicus [Wang 2010b]
- K407R (site-directed mutagenesis, the mutant retains activity, complementation of two hdr mutants, including Escherichia coli DLYT1 strains and osisph1 rice plants); Oryza sativa Japonica Group [Lee 2022]

Subunits:
- the enzyme contains the conserved domain of 1-hydroxy-2-methyl-2-(E)-butenyl-4-diphosphate reductase (PF02401), but no transmembrane region and signal peptide, secondary structure and structural domains, overview; Huperzia serrata [Lv 2015]
- x * 36000, SDS-PAGE; Escherichia coli [Graewert 2004]
- x * 36161-36173, recombinant enzyme, DNA sequence determination and electrospray mass spectroscopy; Escherichia coli [Rohdich 2002]
- x * 37000, recombinant enzyme, SDS-PAGE; Escherichia coli [Rohdich 2002]
- x * 51405, calculated from amino acid sequence; Artemisia annua [Ma 2017]
- x * 51860, sequence calculation; Salvia miltiorrhiza f. alba [Hao 2013]
- x * 52100, calculated from amino acid sequence; Tripterygium wilfordii [Cheng 2017]
- dimer (2 * 36591, recombinant His-tagged enzyme, amino acid sequence determination); Escherichia coli [Wolff 2003]
- monomer; Escherichia coli [Graewert 2010]

Molecular weight:
- 36000 Da (x * 36000, SDS-PAGE); Escherichia coli [Graewert 2004]
- 36591 Da (2 * 36591, recombinant His-tagged enzyme, amino acid sequence determination); Escherichia coli [Wolff 2003]
- 37000 Da (x * 37000, recombinant enzyme, SDS-PAGE); Escherichia coli [Rohdich 2002]
- 48000 Da (Western blot); Babesia bovis [Caballero 2012]
- 49900 Da (calculated from cDNA); Burkholderia glumae [Kwon 2013]
- 51330 Da (calculated from cDNA); Burkholderia glumae [Kwon 2013]
- 51860 Da (x * 51860, sequence calculation); Salvia miltiorrhiza f. alba [Hao 2013]
- 72000 Da (recombinant His-tagged enzyme, gel filtration); Escherichia coli [Wolff 2003]

pH optimum:
- 7-7.5; Aquifex aeolicus [Altincicek 2002]
- 7.5 (assay at); Escherichia coli [Graewert 2010]
- 8 (assay at); Burkholderia glumae [Kwon 2013]

Temperature optimum:
- 30 °C (assay at); Escherichia coli [Graewert 2010]
- 60 °C; Aquifex aeolicus [Altincicek 2002]

Temperature range:
- 48-72 °C (half-maximal activity at 48°C and 72°C); Aquifex aeolicus [Altincicek 2002]

pI:
- 5.6 (calculated from amino acid sequence); Tripterygium wilfordii, Artemisia annua [Cheng 2017, Ma 2017]
- 5.81 (sequence calculation); Salvia miltiorrhiza f. alba [Hao 2013]

Thermal stability:
- 65 °C (stable); Aquifex aeolicus [Altincicek 2002]

Stability:
- IspH is more stable in its closed conformation with a substrate molecule bound to the cluster, compared to its open conformation in solution; Escherichia coli [Graewert 2010]

Storage:
- -20°C, purified enzyme, 20 mM Tris-HCl, pH 8.0, 95% remaining activity after 2 weeks; Aquifex aeolicus [Altincicek 2002]

Oxidation stability:
- enzyme possesses a O2-sensitive [4Fe-4S] cluster; Escherichia coli [Wolff 2003]
- highly sensitive to O2, 21% remaining activity after incubation in air for 10 min; Aquifex aeolicus [Altincicek 2002]

Crystal structure:
- crystallized under anaerobic conditions. Its structure is determined by the multiple anomalous dispersion method and refined to final R/Rfree factors of 17.5/19.5% at 2.2 A resolution. LytB is a momoner which is essentially composed of three related alpha/beta-domains arranged in a cloverleaf form with the Fe/S-cluster in its center; Plasmodium falciparum [Rekittke 2013]
- purified recombinant IspH, sitting drop vapour diffusion method at 20°C, 0.004 ml of 35 /ml protein in 50 mM Tris-HCl, pH 8.0, is mixed with 0.004 ml of reservoir solution containing 100 mM Bis-Tris-HCl, pH 6.5, 200 mM lithium sulfate and 25% PEG 3350, final pH is 6.8, crystal soaking in 2 M lithium sulfate, pH 6.5, before freezing, X-ray diffraction structure determination and analysis at 1.4 A resolution, molecular replacement, modelling; Escherichia coli [Graewert 2010]

Cloning:
- cloning from genomic DNA and expression as His-tagged protein in Escherichia coli strain XL-1 Blue; Escherichia coli [Graewert 2010]
- expressed as a Strep-tagged fusion protein in Escherichia coli; Escherichia coli [Wang 2012]
- expressed in a Escherichia coli mutant strain MG1655 ara<>ispH; Dunaliella salina [Ramos 2009]
- expressed in Escherichia coli; Stevia rebaudiana [Kumar 2013]
- expressed in Escherichia coli as a His-tagged fusion protein; Plasmodium falciparum, Escherichia coli, Burkholderia glumae [Rekittke 2013, Janthawornpong 2013, Kwon 2013]
- expressed in Escherichia coli DH5alpha cells; Tripterygium wilfordii [Cheng 2017]
- expression in Escherichia coli; Aquifex aeolicus [Wang 2010b]
- gene HDR, DNA and amino acid sequence determination and analysis, phylogenetic analysis and tree, functional complementation by SmHDR1 of the Escherichia coli HDR mutant MG1655 ara/ispH, overexpression of SmHDR1 accelerates the biosynthesis of beta-carotene and enhances the production of tanshinones in cultured hairy roots of Salvia miltiorrhiza Bge. f. alba, transformation using Agrobacterium rhizogenes strain ACCC10060; Salvia miltiorrhiza f. alba [Hao 2013]
- gene HDR, single copy gene, cloning from cDNA and genomic DNA, DNA and amino acid sequence determination and analysis, genetic structure, quantitative RT-PCR enzyme expression analysis. Phylogenetic analysis revealing that exon-intron structure of BbHDR genes does not show clear relation to phylogeny, while its amino acid sequence reflects phyla and classes well, phylogenetic tree. Introduction of BbHDR cDNA into an Escherichia coli HDR-deficient mutant results in recovery of its auxotrophy, recombinant enzyme expression in HDR-null Escherichia coli strain MG1655; Botryococcus braunii [Uchida 2018]
- gene HsHDR1, DNA and amino acid sequence determination and analysis, phylogenetic analysis; Huperzia serrata [Lv 2015]
- gene HsHDR2, DNA and amino acid sequence determination and analysis, phylogenetic analysis; Huperzia serrata [Lv 2015]
- gene ispH, expression as His-tagged protein in Escherichia coli strain XL1-Blue, construction of a synthetic operon containing ispH, ispG and gepE; Escherichia coli [Rohdich 2002]
- gene ispH, the IspH domain of the Arabidopsis thaliana enzyme HDR corresponding to the full-length IspH of Escherichia coli fails to complement the Escherichia coli ispH mutant; Arabidopsis thaliana [Hsieh 2015a]
- gene ispH1, sequence comparisons and phylogenetic analysis and tree, genetic structures of isozyme genes, isozyme expression analysis, recombinant expression of wild-type and mutant isozyme OsIspH1 in Escherichia coli strain DLYT1 and in Oryza sativa mutant osisph1 plants via Agrobacterium tumefaciens strain LBA4404 transformation method; Oryza sativa Japonica Group [Lee 2022]
- gene lytB, expression as His-tagged enzyme in Escherichia coli strain XL1-Blue; Aquifex aeolicus [Altincicek 2002]

Purification:
- purified by using Strep-tactin chromatography; Escherichia coli [Wang 2012]
- recombinant His-tagged apoprotein from Escherichia coli strain M15, to homogeneity; Escherichia coli [Wolff 2003]
- recombinant His-tagged IspH from strain XL-1 Blue by nickel affinity and anion exchange chromatography followed by dialysis, over 99% purity; Escherichia coli [Graewert 2010]
- recombinant His-tagged protein from Escherichia coli strain Xl1-Blue, to 95% homogeneity; Aquifex aeolicus [Altincicek 2002]
- recombinant His-tagged protein from Escherichia coli strain XL1-Blue, to homogeneity; Escherichia coli [Rohdich 2002]
- using Ni-NTA chromatography; Plasmodium falciparum, Burkholderia glumae [Rekittke 2013, Kwon 2013]
- using Ni-NTA chromatpgraphy; Escherichia coli [Janthawornpong 2013]

Renaturation:
- reconstitution of purified apoenzyme with prosthetic group [Fe4-S4] cluster; Escherichia coli [Wolff 2003]

Application:
- biofuel production (the B race of a green microalga Botryococcus braunii Kützing produces triterpene hydrocarbons that is a promising source for biofuel. In this algal race, precursors of triterpene hydrocarbons are provided from the 2-C-methyl-d-erythritol 4-phosphate (MEP) pathway); Botryococcus braunii [Uchida 2018]
- synthesis (recombinant expression of enzyme can be greatly enhanced by coexpression of genes from the isc operon which are required for the assembly of iron-sulfur clusters); Escherichia coli [Graewert 2004]

Enzyme: EC 1.17.7.4: 4-hydroxy-3-methylbut-2-en-1-yl diphosphate reductase.
Names used:
- (E)-4-hydroxy-3-methylbut-2-enyl diphosphate reductase; Nicotiana tabacum, Plasmodium falciparum, Stevia rebaudiana, Escherichia coli, Burkholderia glumae, Babesia bovis, Vitis vinifera, Phaeodactylum tricornutum [Tritsch 2010, Rekittke 2013, Kumar 2013, Wang 2012, Kwon 2013, Caballero 2012, Martin 2012, Shin 2015]
- 1-hydroxy-2-methyl-2-(E)-butenyl 4-diphosphate reductase; Phlegmariurus carinatus [Zhang 2016]
- 1-hydroxy-2-methyl-2-(E)-butenyl-4-diphosphate reductase; Huperzia serrata, Salvia miltiorrhiza f. alba [Lv 2015, Hao 2013]
- 4-hydroxy-3-methylbut-2-enyl diphosphate reductase; Dunaliella salina, Arabidopsis thaliana, Tripterygium wilfordii, Oryza sativa Japonica Group [Ramos 2009, Hsieh 2014, Hsieh 2015a, Cheng 2017, Hsieh 2015b, Lee 2022]
- 4-hydroxy-3-methylbut-2-enyl diphosphate reductase 1; Artemisia annua [Ma 2017]
- 4-hydroxy-3-methylbut-2-enyl pyrophosphate reductase; Artemisia annua [Ma 2017]
- BbHDR; Botryococcus braunii [Uchida 2018]
- BgHDR1; Burkholderia glumae [Kwon 2013]
- BgHDR2; Burkholderia glumae [Kwon 2013]
- chloroplast biogenesis6; Arabidopsis thaliana [Guevara-Garcia 2005]
- Clb6; Arabidopsis thaliana [Guevara-Garcia 2005]
- DsHDR (HDR from Dunaliella salina); Dunaliella salina [Ramos 2009]
- E-4-hydroxy-3-methyl-but-2-enyl diphosphate reductase; Aquifex aeolicus [Wang 2010b]
- HDR; Solanum lycopersicum, Dunaliella salina, Salvia miltiorrhiza f. alba, Arabidopsis thaliana, Tripterygium wilfordii, Phaeodactylum tricornutum, Oryza sativa Japonica Group, Botryococcus braunii [Botella-Pavia 2004, Ramos 2009, Hao 2013, Hsieh 2015a, Cheng 2017, Shin 2015, Hsieh 2015b, Lee 2022, Uchida 2018]
- HDR1; Artemisia annua, Phlegmariurus carinatus [Ma 2017, Zhang 2016]
- HMBPP reductase; Nicotiana tabacum, Aquifex aeolicus, Arabidopsis thaliana [Tritsch 2010, Wang 2010a, Wang 2011, Wang 2010b, Hsieh 2015b]
- HsHDR1; Huperzia serrata [Lv 2015]
- HsHDR2; Huperzia serrata [Lv 2015]
- isoprenoid synthesis H; Arabidopsis thaliana, Artemisia annua, Oryza sativa Japonica Group [Hsieh 2015a, Ma 2017, Hsieh 2015b, Lee 2022]
- ispH; Escherichia coli, Aquifex aeolicus, Arabidopsis thaliana, Artemisia annua, Oryza sativa Japonica Group [Graewert 2004, Wang 2010a, Wang 2011, Graewert 2010, Wang 2010b, Janthawornpong 2013, Hsieh 2015a, Ma 2017, Hsieh 2015b, Lee 2022]
- lysis-tolerant B; Arabidopsis thaliana, Artemisia annua [Hsieh 2015a, Ma 2017, Hsieh 2015b]
- LytB; Aquifex aeolicus, Plasmodium falciparum, Babesia bovis, Arabidopsis thaliana, Artemisia annua [Wang 2010a, Wang 2011, Wang 2010b, Rekittke 2013, Caballero 2012, Hsieh 2015a, Ma 2017, Hsieh 2015b]
- OsIspH1; Oryza sativa Japonica Group [Lee 2022]
- SrHDR; Stevia rebaudiana [Kumar 2013]

References:
[Rohdich 2002] Rohdich, F.; Hecht, S.; Gärtner, K.; Adam, P.; Krieger, C.; Amslinger, S.; Arigoni, D.; Bacher, A.; Eisenreich, W. Studies on the nonmevalonate terpene biosynthetic pathway: Metabolic role of IspH (LytB) protein (2002), Proc. Natl. Acad. Sci. USA, 99, 1158-1163.
[Altincicek 2002] Altincicek, B.; Duin, E.C.; Reichenberg, A.; Hedderich, R.; Kollas, A.K.; Hintz, M.; Wagner, S.; Wiesner, J.; Beck, E.; Jomaa, H. LytB protein catalyzes the terminal step of the 2-C-methyl-D-erythritol-4-phosphate pathway of isoprenoid biosynthesis (2002), FEBS Lett., 532, 437-440.
[Wolff 2003] Wolff, M.; Seemann, M.; Tse Sum Bui, B.; Frapart, Y.; Tritsch, D.; Estrabot, A.G.; Rodriguez-Concepcion, M.; Boronat, A.; Marquet, A.; Rohmer, M. Isoprenoid biosynthesis via the methylerythritol phosphate pathway: the (E)-4-hydroxy-3-methylbut-2-enyl diphosphate reductase (LytB/IspH) from Escherichia coli is a [4Fe-4S] protein (2003), FEBS Lett., 541, 115-120.
[Graewert 2004] Graewert, T.; Kaiser, J.; Zepeck, F.; Laupitz, R.; Hecht, S.; Amslinger, S.; Schramek, N.; Schleicher, E.; Weber, S.; Haslbeck, M.; Buchner, J.; Rieder, C.; Arigoni, D.; Bacher, A.; Eisenreich, W.; Rohdich, F. IspH protein of Escherichia coli: studies on iron-sulfur cluster implementation and catalysis (2004), J. Am. Chem. Soc., 126, 12847-12855.
[Botella-Pavia 2004] Botella-Pavia, P.; Besumbes, O.; Phillips, M.A.; Carretero-Paulet, L.; Boronat, A.; Rodriguez-Concepcion, M. Regulation of carotenoid biosynthesis in plants: Evidence for a key role of hydroxymethylbutenyl diphosphate reductase in controlling the supply of plastidial isoprenoid precursors (2004), Plant J., 40, 188-199.
[Guevara-Garcia 2005] Guevara-Garcia, A.; San Roman, C.; Arroyo, A.; Cortes, M.E.; De la Luz Gutierrez-Nava, M.; Leon, P. Characterization of the Arabidopsis clb6 mutant illustrates the importance of posttranscriptional regulation of the methyl-D-erythritol 4-phosphate pathway (2005), Plant Cell, 17, 628-643.
[Tritsch 2010] Tritsch, D.; Hemmerlin, A.; Bach, T.J.; Rohmer, M. Plant isoprenoid biosynthesis via the MEP pathway: In vivo IPP/DMAPP ratio produced by (E)-4-hydroxy-3-methylbut-2-enyl diphosphate reductase in tobacco BY-2 cell cultures (2010), FEBS Lett., 584, 129-134.
[Ramos 2009] Ramos, A.A.; Marques, A.R.; Rodrigues, M.; Henriques, N.; Baumgartner, A.; Castilho, R.; Brenig, B.; Varela, J.C. Molecular and functional characterization of a cDNA encoding 4-hydroxy-3-methylbut-2-enyl diphosphate reductase from Dunaliella salina (2009), J. Plant Physiol., 166, 968-977.
[Wang 2010a] Wang, K.; Wang, W.; No, J.H.; Zhang, Y.; Zhang, Y.; Oldfield, E. Inhibition of the Fe(4)S(4)-cluster-containing protein IspH (LytB): electron paramagnetic resonance, metallacycles, and mechanisms (2010), J. Am. Chem. Soc., 132, 6719-6727.
[Wang 2011] Wang, W.; Li, J.; Wang, K.; Smirnova, T.I.; Oldfield, E. Pyridine inhibitor binding to the 4Fe-4S protein A. aeolicus IspH (LytB): a HYSCORE Investigation (2011), J. Am. Chem. Soc., 133, 6525-6528.
[Graewert 2010] Graewert, T.; Span, I.; Eisenreich, W.; Rohdich, F.; Eppinger, J.; Bacher, A.; Groll, M. Probing the reaction mechanism of IspH protein by x-ray structure analysis (2010), Proc. Natl. Acad. Sci. USA, 107, 1077-1081.
[Wang 2010b] Wang, W.; Wang, K.; Liu, Y.; No, J.; Li, J.; Nilges, M.; Oldfield, E. Bioorganometallic mechanism of action, and inhibition, of IspH (2010), Proc. Natl. Acad. Sci. USA, 107, 4522-4527.
[Rekittke 2013] Rekittke, I.; Olkhova, E.; Wiesner, J.; Demmer, U.; Warkentin, E.; Jomaa, H.; Ermler, U. Structure of the (E)-4-hydroxy-3-methyl-but-2-enyl-diphosphate reductase from Plasmodium falciparum (2013), FEBS Lett., 587, 3968-3972.
[Kumar 2013] Kumar, H.; Kumar, S. A functional (E)-4-hydroxy-3-methylbut-2-enyl diphosphate reductase exhibits diurnal regulation of expression in Stevia rebaudiana (Bertoni) (2013), Gene, 527, 332-338.
[Wang 2012] Wang, W.; Wang, K.; Span, I.; Jauch, J.; Bacher, A.; Groll, M.; Oldfield, E. Are free radicals involved in IspH catalysis? An EPR and crystallographic investigation (2012), J. Am. Chem. Soc., 134, 11225-11234.
[Janthawornpong 2013] Janthawornpong, K.; Krasutsky, S.; Chaignon, P.; Rohmer, M.; Poulter, C.D.; Seemann, M. Inhibition of IspH, a [4Fe-4S]2+ enzyme involved in the biosynthesis of isoprenoids via the methylerythritol phosphate pathway (2013), J. Am. Chem. Soc., 135, 1816-1822.
[Kwon 2013] Kwon, M.; Shin, B.; Lee, J.; Han, J.; Kim, S. Characterization of Burkholderia glumae BGR1 4-hydroxy-3-methylbut-2-enyl diphosphate reductase (HDR), the terminal enzyme in 2-C-methyl-d-erythritol 4-phosphate (MEP) pathway (2013), J. Korean Soc. Appl. Biol. Chem., 56, 35-40.
[Caballero 2012] Caballero, M.C.; Pedroni, M.J.; Palmer, G.H.; Suarez, C.E.; Davitt, C.; Lau, A.O. Characterization of acyl carrier protein and LytB in Babesia bovis apicoplast (2012), Mol. Biochem. Parasitol., 181, 125-133.
[Martin 2012] Martin, D.M.; Chiang, A.; Lund, S.T.; Bohlmann, J. Biosynthesis of wine aroma: transcript profiles of hydroxymethylbutenyl diphosphate reductase, geranyl diphosphate synthase, and linalool/nerolidol synthase parallel monoterpenol glycoside accumulation in Gewuerztraminer grapes (2012), Planta, 236, 919-929.
[Lv 2015] Lv, H.; Zhang, X.; Liao, B.; Liu, W.; He, L.; Song, J.; Sun, C.; Luo, H.; Chen, S. Cloning and analysis of 1-hydroxy-2-methyl-2-(E)-butenyl-4-diphosphate reductase genes HsHDR1 and HsHDR2 in Huperzia serrate (2015), Acta Pharm. Sin. B, 5, 583-589.
[Hao 2013] Hao, G.; Shi, R.; Tao, R.; Fang, Q.; Jiang, X.; Ji, H.; Feng, L.; Huang, L. Cloning, molecular characterization and functional analysis of 1-hydroxy-2-methyl-2-(E)-butenyl-4-diphosphate reductase (HDR) gene for diterpenoid tanshinone biosynthesis in Salvia miltiorrhiza Bge. f. alba (2013), Plant Physiol. Biochem., 70, 21-32.
[Hsieh 2014] Hsieh, W.Y.; Sung, T.Y.; Wang, H.T.; Hsieh, M.H. Functional evidence for the critical amino-terminal conserved domain and key amino acids of Arabidopsis 4-hydroxy-3-methylbut-2-enyl diphosphate reductase (2014), Plant Physiol., 166, 57-69.
[Hsieh 2015a] Hsieh, W.Y.; Hsieh, M.H. The amino-terminal conserved domain of 4-hydroxy-3-methylbut-2-enyl diphosphate reductase is critical for its function in oxygen-evolving photosynthetic organisms (2015), Plant Signal. Behav., 10, e988072.
[Cheng 2017] Cheng, Q.; Tong, Y.; Wang, Z.; Su, P.; Gao, W.; Huang, L. Molecular cloning and functional identification of a cDNA encoding 4-hydroxy-3-methylbut-2-enyl diphosphate reductase from Tripterygium wilfordii (2017), Acta Pharm. Sin. B, 7, 208-214 .
[Ma 2017] Ma, D.; Li, G.; Zhu, Y.; Xie, D. Overexpression and suppression of Artemisia annua 4-hydroxy-3-methylbut-2-enyl diphosphate reductase 1 gene (AaHDR1) differentially regulate artemisinin and terpenoid biosynthesis (2017), Front. Plant Sci., 8, doi: 10.3389/fpls.2017.00077 .
[Shin 2015] Shin, B.; Jung, Y.; Kim, S.; Pan, C. Transformation of the diatom Phaeodactylum tricornutum with its endogenous (E)-4-hydroxy-3-methylbut-2-enyl diphosphate reductase gene (2015), J. Appl. Biol. Chem., 58, 273-279 .
[Hsieh 2015b] Hsieh, W.; Hsieh, M. The amino-terminal conserved domain of 4-hydroxy-3-methylbut-2-enyl diphosphate reductase is critical for its function in oxygen-evolving photosynthetic organisms (2015), Plant Signal. Behav., 10, e988072 .
[Zhang 2016] Zhang, Z.; Lv, H.; Guo, X.; He, L.; Song, J.; Sun, C.; Luo, H. Cloning and bioinformatics analysis of 1-hydroxy-2-methyl-2-(E)-butenyl 4-diphosphate reductase (PcHDR1) gene in Phlegmarirus carinatus (2016), Zhongguo Zhong Yao Za Zhi, 41, 4169-4174 .
[Lee 2022] Lee, Y.J.; Kim, J.K.; Baek, S.A.; Yu, J.S.; You, M.K.; Ha, S.H. Differential regulation of an OsIspH1, the functional 4-hydroxy-3-methylbut-2-enyl diphosphate reductase, for photosynthetic pigment biosynthesis in rice leaves and seeds (2022), Front. Plant Sci., 13, 861036.
[Uchida 2018] Uchida, H.; Sumimoto, K.; Oki, T.; Nishii, I.; Mizohata, E.; Matsunaga, S.; Okada, S. Isolation and characterization of 4-hydroxy-3-methylbut-2-enyl diphosphate reductase gene from Botryococcus braunii, race B (2018), J. Plant Res., 131, 839-848.